# Biochanin A 7-O-(6-O-malonyl-beta-D-glucoside)
KEGG compound C12625
Also called: Biochanin A 7-O-beta-D-glucoside 6''-O-malonate

Properties:
* Formula: C25H24O13
* Exact mass: 532.1217
* Mol weight: 532.45

Reactions:
* Biochanin A-beta-D-glucoside + Malonyl-CoA <=> Biochanin A 7-O-(6-O-malonyl-beta-D-glucoside) + CoA (R06796, EC 2.3.1.115)

Pathways:
* Isoflavonoid biosynthesis (map00943)

Classification:
* Lipids > PK  Polyketides > PK12 Flavonoids > PK1205 Isoflavonoids
* Phytochemical compounds > Flavonoids > Isoflavonoids > Isoflavones
* Glycosides > O-glycosides > Flavonoid glycosides > Isoflavones

Cross-references:
* CAS: 34232-17-2
* PubChem: 583015
* ChEBI: 28556
* LIPIDMAPS: LMPK12050224
* KNApSAcK: C00010117
* NIKKAJI: J642.115F
